# TPP regulon

Organism: Desulfovibrio vulgaris str. Miyazaki F
Source: RegPrecise 3
Regulator type: RNA regulatory element
Size: 5 genes in 1 operons
Method: comparative genomics reconstruction; positions are relative to the first gene's start codon

Regulated operons:
- thiS-thiG-thiH-thiF-thiE. Element: CTCATTCAGCTAGGG... at -381 (score 71.2); AACGCGAAGCTGGGG... at -181 (score 67.4). Genes: thiS (DvMF_0801): Sulfur carrier protein ThiS; thiG (DvMF_0800): Thiazole synthase; thiH (DvMF_0799): 2-iminoacetate synthase (EC 1.3.99.n2); thiF (DvMF_0798): Sulfur carrier protein adenylyltransferase ThiF; thiE (DvMF_0797): Thiamin-phosphate pyrophosphorylase (EC 2.5.1.3).

Biological process: Thiamine biosynthesis
Effector: Thiamine pyrophosphate
Regulator family: RF00059
Regulog: TPP - Desulfovibrionales
